Pathway figure: Endocrine Regulation of Extra-skeletal Organs by Bone-derived Secreted Protein and the effect of Mechanical Stimulation
Paper: Endocrine Regulation of Extra-skeletal Organs by Bone-derived Secreted Protein and the effect of Mechanical Stimulation. Yuxiang Du, et al. Front Cell Dev Biol. 2021;9:778015. PMC8652208, F2
Automatic matches of the figure's words to Homo sapiens gene names (unchecked): FGFR4, FGF23, SOST
Automatic matches of the figure's words to Mus musculus gene names (unchecked): Fgfr4, Fgf23, Sost

Caption: The effect of bone-derived factors on modules of musculoskeletal system. FGF23 affects muscle metabolism. It is associated with cardiomyocytes through FGFR4 and acts on α-Klotho to change aortic smooth muscle. OPN affects skeletal muscles, and the increase in a certain range after injury will help recovery, but long-term increase of OPN will lead to muscle fibrosis and affect muscle function. SOST affects arthritis through the Wnt/β-catenin signaling pathway, which can inhibit the activity of enzyme inhibitor RNA, promote subchondral bone sclerosis, and inhibit cartilage degradation.
